Nuclear export of tRNA

Organism: Plasmodium falciparum 3D7
Source: Malaria Parasite Metabolic Pathways (MPMP)

Proteins in the map:
- Cex1 (EC 2.7.11.-): PF3D7_0503500 (protein kinase, putative)
- eIF-1A: PF3D7_1143400 (translation initiation factor eIF-1A, putative)
- Exportin 5: PF3D7_0302900 (exportin-1, putative)
- Exportin T: PF3D7_1315900 (exportin-T, putative)
- RanGDP: PF3D7_1117700 (GTP-binding nuclear protein RAN/TC4)
- RNA Polymerase III (EC 2.7.7.6): PF3D7_1104700 (DNA-directed RNA polymerase III subunit RPC8, putative); PF3D7_1206600 (DNA-directed RNA polymerase III subunit RPC2, putative); PF3D7_1329000 (DNA-directed RNA polymerase III subunit RPC1, putative); PF3D7_1421400 (DNA-directed RNA polymerase III subunit RPC6, putative); PF3D7_1463400 (DNA-directed RNA polymerase III subunit RPC4, putative)
- RNAse P: PF3D7_0916200 (mitochondrial ribonuclease p catalytic subunit, putative)

Category: Genetic Information Processing > Transcription- Biogenesis of RNA
